# C1b-C1b:N2b+*-*+S2a:C8y+N2b-C8y+N3a; N2b-N3a:C1b-*:C0-C3b; S0-S2a:*-C1b:C0-C3b
KEGG reaction class RC01049 (atom-type changes at the reaction centre, the different atoms and the matched atoms)

Substrate-product pairs
Benzyl thiocyanate / Benzyl isothiocyanate

Reactions
Benzyl thiocyanate <=> Benzyl isothiocyanate (R04010)
